MNXR119054: 4-hydroxyphenylacetate 3-monooxygenase

Reaction: FADH2 (MNXM1105762) + (E)-4-coumarate (MNXM1370019) + 2 H(+) (MNXM1) + O2 (MNXM735438) = FAD (MNXM1364149) + (E)-caffeate (MNXM1370997) + H2O (WATER)
Mass and charge balanced.
Compounds:
- FADH2 (MNXM1105762; chebi:58307), C27H33N9O15P2, charge -2, SMILES CC1=CC2=C(C=C1C)N(C[C@H](O)[C@H](O)[C@H](O)COP(=O)([O-])OP(=O)([O-])OC[C@H]1O[C@@H](N3C=NC4=C3N=CN=C4N)[C@H](O)[C@@H]1O)C1=C(N2)C(=O)NC(=O)N1
- (E)-4-coumarate (MNXM1370019; chebi:12876), C9H7O3, charge -1, SMILES O=C([O-])/C=C/C1=CC=C(O)C=C1
- H(+) (MNXM1; mnx:PROTON), H, charge 1, SMILES [H+]
- O2 (MNXM735438; chebi:15379), O2, charge 0, SMILES O=O
- FAD (MNXM1364149; chebi:57692), C27H33N9O15P2, charge 0, SMILES CC1=CC2=C(C=C1C)N(C[C@H](O)[C@H](O)[C@H](O)COP(=O)(O)OP(=O)(O)OC[C@H]1O[C@@H](N3C=NC4=C3N=CN=C4N)[C@H](O)[C@@H]1O)C1=NC(=O)NC(=O)C1=N2
- (E)-caffeate (MNXM1370997; chebi:57770), C9H7O4, charge -1, SMILES O=C([O-])/C=C/C1=CC(O)=C(O)C=C1
- H2O (WATER; mnx:WATER), H2O, charge 0, SMILES [H]O[H]
EC numbers: 1.14.14.9 (4-hydroxyphenylacetate 3-monooxygenase)

The same reaction in each source database:
- MetaCyc RXN-14988: 4-coumarate + dioxygen + FADH2 => trans-caffeate + H2O + FAD + H+
- ModelSEED rxn41760: O2 + 4-Coumarate + FADH2 = H2O + FAD + Caffeate
